Regulated entity: FBXO4
Type: protein
Organism: Homo sapiens
Identifier: Q9UKT5
Protein name: F-box only protein 4

Curated causal relations that act on it:
GSK3B (Glycogen synthase kinase-3 beta) up-regulates FBXO4 by phosphorylation at Ser12 (EPRSGTNsPPPPFSD).
  Evidence (PMID 21242966; Homo sapiens): Gsk3beta-mediated phosphorylation of fbx4 ser12 during the g1/s transition regulates fbx4 dimerization, which in turn governs fbx4-driven e3 ligase activity.